Type: natural product

Targets:
ABCG2 [ABCG2] (inhibitor, inhibition; pIC50 5.4; human; PMID 21354800)
TAS2R14 [TAS2R14] (agonist; pEC50 5.7; human; PMID 28834122)

Ligand: nobiletin